# probable hydrolase (PA2419); also called slsA

Organism: Pseudomonas aeruginosa PAO1
Location: Unknown
General function: metabolic process
Specific function: catalytic activity